Reaction: Fumarate + Toluene <-> Benzylsuccinate (SABIO-RK)
Pathways: Degradation of aromatic compounds; Metabolic pathways; Microbial metabolism in diverse environments; Toluene degradation
KEGG Reaction: R05598